Data on one enzyme class from the literature (BRENDA)

Substrates and products:
- 2-oxo-3-(5-oxofuran-2-ylidene)propanoic acid + H2O -> maleylpyruvic acid; Bradyrhizobium sp. [Qu 2011]

Cloning:
- expressed in Escherichia coli Rosetta 2(DE3)pLysS cells; Bradyrhizobium sp. [Qu 2011]

Enzyme: EC 3.1.1.91: 2-oxo-3-(5-oxofuran-2-ylidene)propanoate lactonase.
MetaCyc pathways: 5-nitroanthranilate degradation
Protein:
- Bradyrhizobium sp. [Qu 2011]
Names used:
- 5-nitrosalicylic acid lactonase; Bradyrhizobium sp. [Qu 2011]
- 5NSA lactonase; Bradyrhizobium sp. [Qu 2011]
- naaC; Bradyrhizobium sp. [Qu 2011]

References:
[Qu 2011] Qu, Y.; Spain, J.C. Molecular and biochemical characterization of the 5-nitroanthranilic acid degradation pathway in Bradyrhizobium sp. strain JS329 (2011), J. Bacteriol., 193, 3057-3063.